Pathway figure: P(3HB) metabolism and N2 fixation in Rhizobium
Paper: Metabolic Engineering of Poly(3-Hydroxyalkanoates):  From DNA to Plastic. Lara L. Madison, et al. Microbiol Mol Biol Rev. 1999 Mar;63(1):21-53. PMC98956, F11
Text mining of the figure suggests these Homo sapiens genes: SERPINF2, TCF23

Caption: P(3HB) metabolism and N2 fixation in Rhizobium. (A) In the bacteroid of R. meliloti in symbiosis with alfalfa, the Tme malic enzyme is not expressed while Dme is inhibited by excess acetyl-CoA. Consequently, the levels of NAD(P)H are too low to pull acetyl-CoA into the P(3HB) pathway. In the free-living state, however, both Tme and Dme are active and P(3HB) formation is initiated under the desired conditions. (B) A direct link in central metabolism between the TCA cycle, P(3HB) formation, and amino acid metabolism is apparent from studies of the R. leguminosarum amino acid permease. Mutants that are less sensitive to high levels of aspartate have an increased secretion of glutamate. This increased production of glutamate is caused by inhibition of the TCA cycle either by a mutation in one of the genes encoding a TCA cycle enzyme or by a mutation in the PHA polymerase gene. In the absence of P(3HB) synthesis, the TCA cycle cannot function optimally, since increased reducing equivalents inhibit α-ketoglutarate dehydrogenase. Both types of mutations cause accumulation of α-ketoglutarate, which is directly converted to glutamate. (C) Recycling of reducing equivalents in Rhizobium. The TCA cycle is the most important pathway for supplying precursors of amino acids. To keep the TCA cycle active in the anaerobic bacteroid, P(3HB) biosynthesis and nitrogenase oxidize reducing equivalents. Different Rhizobium spp. have evolved different means to regulate the three NAD(P)H-oxidizing pathways in the free-living or bacteroid state.
